TNFAIP6: pathway-derived functional interactions
Reactome functional interaction network. Organism: Homo sapiens.

TNFAIP6 is acted on by [expression control] CEBPB, FOS, JUN.